Category: EPILEPSY, CHILDHOOD ABSENCE, 1
Organism: Homo sapiens
Source: DisGeNet, disease

Members (6):
1. CACNA1H, GABRA1, GABRB3, GABRG2, JRK, SLC2A1